Text mining of the figure suggests these Homo sapiens genes: EIF4E, EIF4B, HK2, GSK3B, MTOR, TG, MDM2, BAD, BCL2, ULK2, CAT, TSC2

Caption: Cross effects of AMPK and AKT on the cellular metabolism and redox state: The targeted proteins regulated by AMPK and AKT and their regulatory effects are depicted, AMPK is a key player in response to metabolic stress by regulating the metabolism of glucose, lipid and protein. AMPK promotes glucose uptake and glycolysis, facilitating antioxidant production. AMPK also stimulates fatty acid oxidation and limits the fatty acid synthesis. mTOR and FOXO are two main downstream effectors of AMPK. AMPK inhibits mTOR activity, which induces protein synthesis inhibition and autophagy activation. AMPK also promotes FOXO activity to maintain the redox balance through enhanced antioxidant production and glucose metabolism. On the other side, AKT exerts antagonistic effect to regulate mTOR and FOXO activity. AKT stimulates mTOR signaling to promote glucose metabolism and protein synthesis, leading to increased ROS production. Meanwhile, it inhibits FOXO activity and renders cells susceptible to ROS toxicity
Paper: ROS signaling under metabolic stress: cross-talk between AMPK and AKT pathway. Yang Zhao, et al. Mol Cancer. 2017;16:79. PMC5390360, F2
Pathway figure: ROS signaling under metabolic stress: cross-talk between AMPK and AKT pathway.
